Aluminum
Homo sapiens, Comparative Toxicogenomics Database, MeSH D000535

Aluminum results in decreased expression of protein:
- RPL37, UBA52 (PMID 27329587)
- BBOX1 (PMID 21439360)
- SCGB1A1 (PMID 16099050)

Aluminum results in increased expression of protein:
- APOB (PMID 17762189)
- MPO (PMID 17402216)
- SLC2A1 (PMID 16979867)

Aluminum results in decreased activity of protein:
- CAT, GPX1 (PMID 17709913)
- ENO2 (PMID 11860913)

Aluminum results in increased expression of mRNA:
- APP, DAXX (PMID 16308480)

Aluminum results in increased activity of protein:
- G6PD, PKLR (PMID 16979867)

Aluminum results in decreased expression of mRNA:
- RPL37, UBA52 (PMID 27329587)

Aluminum affects the folding of protein polymorphism:
- ATXN3 (PMID 17300980)

Aluminum analog results in increased expression of mRNA:
- CXCL8 (PMID 23724284)

Aluminum affects the expression of protein:
- EPOR (PMID 15777837)

Aluminum affects the folding of protein:
- F8 (PMID 15349964)

Aluminum results in increased localization of protein:
- HIF1A (PMID 16979867)

Aluminum binds to protein:
- TF (PMID 12627980)

Interactions in context:
- Aluminum results in increased expression of and results in increased activity of ACLY protein (PMID 17762189)
- Aluminum results in decreased expression of and results in decreased activity of ACO2 protein (PMID 16906525)
- ALB protein binds to Aluminum (PMID 14507469)
- APP protein binds to Aluminum (PMID 16942756)
- [APP protein modified form binds to Aluminum] which results in increased expression of RCVRN mRNA (PMID 21298039)
- Aluminum promotes the reaction [ATXN3 protein polymorphism binds to ATXN3 protein polymorphism] (PMID 17300980)
- [aluminum chlorhydrate results in increased abundance of Aluminum] which affects the expression of BAX protein (PMID 31945389)
- Aluminum inhibits the reaction [BBOX1 protein results in increased chemical synthesis of Carnitine] (PMID 21439360)
- Ketoglutaric Acids inhibits the reaction [Aluminum inhibits the reaction [BBOX1 protein results in increased chemical synthesis of Carnitine]] (PMID 21439360)
- [aluminum chlorhydrate results in increased abundance of Aluminum] which results in decreased expression of BCL2 protein (PMID 31945389)
- Fulvestrant inhibits the reaction [[aluminum chlorhydrate results in increased abundance of Aluminum] which results in decreased expression of BCL2 protein] (PMID 31945389)
- [aluminum chlorhydrate results in increased abundance of Aluminum] which results in decreased expression of BCL2L1 protein (PMID 31945389)
- [aluminum chlorhydrate results in increased abundance of Aluminum] which results in decreased expression of CASP9 protein (PMID 31945389)
- Fulvestrant inhibits the reaction [[aluminum chlorhydrate results in increased abundance of Aluminum] which results in decreased expression of CASP9 protein] (PMID 31945389)
- Vitamin E inhibits the reaction [Aluminum results in decreased activity of CAT protein] (PMID 17709913)
- 4-(5-benzo(1,3)dioxol-5-yl-4-pyridin-2-yl-1H-imidazol-2-yl)benzamide inhibits the reaction [[Aluminum Chloride results in increased abundance of Aluminum] which results in decreased expression of CDH1 protein] (PMID 32437896)
- [Aluminum Chloride results in increased abundance of Aluminum] which results in decreased expression of CDH1 mRNA (PMID 32437896)
- [Aluminum Chloride results in increased abundance of Aluminum] which results in decreased expression of CDH1 protein (PMID 32437896)
- [Zinc co-treated with Aluminum] results in increased expression of CRP protein (PMID 27816692)
- [Zinc co-treated with Copper co-treated with Aluminum] results in increased expression of CRP protein (PMID 27816692)
- [erionite results in increased abundance of Aluminum] which results in increased expression of CXCL8 mRNA (PMID 38605572)
- [aluminum chlorhydrate results in increased abundance of Aluminum] inhibits the reaction [Estradiol results in increased phosphorylation of ESR1 protein] (PMID 31945389)
- [aluminum chlorhydrate results in increased abundance of Aluminum] inhibits the reaction [NRG1 protein results in increased phosphorylation of ESR1 protein] (PMID 31945389)
- [aluminum chlorhydrate results in increased abundance of Aluminum] which results in increased expression of ESR1 protein (PMID 31945389)
- [Estradiol co-treated with [aluminum chlorhydrate results in increased abundance of Aluminum]] results in increased expression of ESR1 protein (PMID 31945389)
- [[aluminum chlorhydrate results in increased abundance of Aluminum] co-treated with [Tretinoin co-treated with Estradiol]] affects the localization of ESR2 protein (PMID 31945389)
- [[aluminum chlorhydrate results in increased abundance of Aluminum] which co-treated with Tretinoin] results in decreased expression of and affects the localization of ESR2 protein (PMID 31945389)
- [aluminum chlorhydrate results in increased abundance of Aluminum] which results in decreased expression of and affects the localization of ESR2 protein (PMID 31945389)
- [Estradiol co-treated with [aluminum chlorhydrate results in increased abundance of Aluminum]] results in decreased expression of ESR2 protein (PMID 31945389)
- [Aluminum promotes the reaction [F8 protein binds to F8 protein]] which results in decreased activity of F8 protein (PMID 15349964)
- Aluminum results in decreased expression of and results in decreased activity of FH protein (PMID 16906525)
- Aluminum results in increased expression of and results in increased activity of GPD1 protein (PMID 17762189)
- Vitamin E inhibits the reaction [Aluminum results in decreased activity of GPX1 protein] (PMID 17709913)
- [erionite results in increased abundance of Aluminum] which results in increased phosphorylation of H2AX protein (PMID 38605572)
- [erionite results in increased abundance of Aluminum] which results in increased expression of ICAM1 mRNA (PMID 38605572)
- Aluminum inhibits the reaction [IGF1 protein results in increased activity of MTR protein] (PMID 14745455)
- [erionite results in increased abundance of Aluminum] which results in decreased expression of IL1B mRNA (PMID 38605572)
- [erionite results in increased abundance of Aluminum] which results in decreased secretion of IL1B protein (PMID 38605572)
- [erionite results in increased abundance of Aluminum] which results in increased expression of IL6 mRNA (PMID 38605572)
- [Zinc co-treated with Aluminum] results in increased expression of IL6 protein (PMID 27816692)
- [Zinc co-treated with Copper co-treated with Aluminum] results in increased expression of IL6 protein (PMID 27816692)
- Aluminum binds to and results in decreased activity of KLK1 protein (PMID 15558947)
- [Titanium co-treated with Vanadium co-treated with Aluminum] results in increased expression of LITAF mRNA (PMID 17408380)
- [Air Pollutants, Occupational results in increased abundance of Aluminum] which results in increased expression of MIR21 mRNA (PMID 27506416)
- [Air Pollutants, Occupational results in increased abundance of Aluminum] which results in increased expression of MIR30D mRNA (PMID 27506416)
- [Air Pollutants, Occupational results in increased abundance of Aluminum] which results in increased expression of MIR424 mRNA (PMID 27506416)
- [Air Pollutants results in increased abundance of Aluminum] which results in increased expression of MIR4516 mRNA (PMID 27329587)
- [Aluminum Chloride results in increased abundance of Aluminum] which results in increased expression of MMP7 mRNA (PMID 32437896)
- [Aluminum Chloride results in increased abundance of Aluminum] which results in increased expression of MMP9 mRNA (PMID 32437896)
- Aluminum inhibits the reaction [[Hydroxocobalamin co-treated with S-Adenosylmethionine] results in increased activity of MTR protein alternative form] (PMID 26989453)
- Aluminum inhibits the reaction [mecobalamin results in increased activity of MTR protein alternative form] (PMID 26989453)
- Aluminum results in decreased expression of and results in decreased activity of OGDH protein (PMID 16906525)
- [aluminum chlorhydrate results in increased abundance of Aluminum] which results in decreased expression of PCK1 protein (PMID 31945389)
- [TF protein binds to and results in increased uptake of Aluminum] which results in decreased secretion of PTH protein (PMID 10978387)
- 4-(5-benzo(1,3)dioxol-5-yl-4-pyridin-2-yl-1H-imidazol-2-yl)benzamide inhibits the reaction [[Aluminum Chloride results in increased abundance of Aluminum] which results in increased expression of SNAI1 protein] (PMID 32437896)
- [Aluminum Chloride results in increased abundance of Aluminum] which results in increased expression of SNAI1 mRNA (PMID 32437896)
- [Aluminum Chloride results in increased abundance of Aluminum] which results in increased expression of SNAI1 protein (PMID 32437896)
- SNCA protein affects the susceptibility to Aluminum (PMID 23106139)
- [Aluminum binds to TF protein] which results in decreased uptake of Iron (PMID 8782865)
- [Aluminum binds to TF protein] which results in decreased uptake of Manganese (PMID 8782865)
- [Aluminum binds to TF protein] which results in increased uptake of Aluminum (PMID 8782865)
- TF protein binds to Aluminum (PMID 11193083, 19859668, 2039817)
- [TF protein binds to Aluminum] affects the activity of [TF protein binds to Iron] (PMID 2039817)
- TF protein binds to [Aluminum co-treated with Iron] (PMID 11193083)
- [TF protein binds to Aluminum] which results in increased uptake of Aluminum (PMID 2308257)
- [TF protein binds to Aluminum] which results in increased uptake of Iron (PMID 2308257)
- TF protein binds to and results in increased uptake of Aluminum (PMID 10978387)
- TF protein results in increased uptake of Aluminum (PMID 1375080)
- [Aluminum Chloride results in increased abundance of Aluminum] which results in increased expression of TGFB1 mRNA (PMID 32437896)
- [erionite results in increased abundance of Aluminum] which results in increased secretion of TNF protein (PMID 38605572)
- [Titanium co-treated with Vanadium co-treated with Aluminum] results in increased expression of TNF mRNA (PMID 17408380)
- [aluminum chlorhydrate results in increased abundance of Aluminum] which results in decreased expression of TXN2 protein (PMID 31945389)
- 4-(5-benzo(1,3)dioxol-5-yl-4-pyridin-2-yl-1H-imidazol-2-yl)benzamide inhibits the reaction [[Aluminum Chloride results in increased abundance of Aluminum] which results in increased expression of VEGFA protein] (PMID 32437896)
- [Aluminum Chloride results in increased abundance of Aluminum] which results in increased expression of and results in increased secretion of VEGFA protein (PMID 32437896)
- [Aluminum Chloride results in increased abundance of Aluminum] which results in increased secretion of VEGFA protein (PMID 32437896)
- 4-(5-benzo(1,3)dioxol-5-yl-4-pyridin-2-yl-1H-imidazol-2-yl)benzamide inhibits the reaction [[Aluminum Chloride results in increased abundance of Aluminum] which results in increased expression of VIM protein] (PMID 32437896)
- [Aluminum Chloride results in increased abundance of Aluminum] which results in increased expression of VIM mRNA (PMID 32437896)
- [Aluminum Chloride results in increased abundance of Aluminum] which results in increased expression of VIM protein (PMID 32437896)

Effects on cell and tissue processes:
- [BDNF protein co-treated with Tretinoin co-treated with Aluminum] results in increased acetylcholinesterase activity, in Bone Marrow, Cell Line, Tumor (PMID 37989595)
- Coconut Oil inhibits the reaction [[BDNF protein co-treated with Tretinoin co-treated with Aluminum] results in increased acetylcholinesterase activity], in Bone Marrow, Cell Line, Tumor (PMID 37989595)
- [Environmental Pollutants results in decreased aluminum ion homeostasis] which results in increased abundance of Aluminum, in Blood (PMID 27592743)
- [[Aluminum Chloride results in increased abundance of Aluminum] which results in increased secretion of VEGFA protein] which results in increased angiogenesis, in HT29 Cells (PMID 32437896)
- [Aluminum Chloride results in increased abundance of Aluminum] inhibits the reaction [Calcimycin results in increased apoptotic process], in Bronchi, Epithelial Cells, Cell Line (PMID 26419736)
- [Aluminum Chloride results in increased abundance of Aluminum] which results in decreased cell adhesion, in HT29 Cells (PMID 32437896)
- 4-(5-benzo(1,3)dioxol-5-yl-4-pyridin-2-yl-1H-imidazol-2-yl)benzamide inhibits the reaction [[Aluminum Chloride results in increased abundance of Aluminum] which results in increased cell chemotaxis], in HT29 Cells (PMID 32437896)
- [Aluminum Chloride results in increased abundance of Aluminum] which results in increased cell chemotaxis, in HT29 Cells (PMID 32437896)
- [Aluminum co-treated with Zinc Oxide] results in increased cell death, in A549 Cells (PMID 28717102)
- [Aluminum co-treated with Zinc Oxide] results in increased cell death, in Lung, Cell Line, Tumor (PMID 28717102)
- [Aluminum Chloride results in increased abundance of Aluminum] which results in increased cell migration, in HT29 Cells (PMID 32437896)
- Aluminum results in decreased cognition, in Brain (PMID 19064650)
- Aluminum results in decreased glutathione biosynthetic process, in Neural Stem Cells, Cell Line, Tumor (PMID 26989453)
- [Aluminum results in decreased glutathione biosynthetic process] which results in decreased abundance of Glutathione, in Neural Stem Cells, Cell Line, Tumor (PMID 26989453)
- [Aluminum results in decreased uptake of Cysteine] which results in decreased glutathione biosynthetic process, in Neural Stem Cells, Cell Line, Tumor (PMID 26989453)
- [Particulate Matter results in increased abundance of Aluminum] which results in increased inflammatory response, in Lung (PMID 27586245)
- Aluminum results in increased membrane lipid catabolic process, in Blood Platelets, Membranes (PMID 9510431)
- [Aluminum results in increased membrane lipid catabolic process] which results in increased abundance of Malondialdehyde, in Fetal Blood, Serum (PMID 30031113)
- Melatonin inhibits the reaction [Aluminum results in increased membrane lipid catabolic process], in Blood Platelets, Membranes (PMID 9510431)
- Aluminum results in decreased motor behavior (PMID 33597723)
- Aluminum results in increased negative regulation of superoxide dismutase activity, in Fetal Blood, Serum (PMID 30031113)
- [erionite results in increased abundance of Aluminum] which results in increased positive regulation of reactive oxygen species biosynthetic process, in THP-1 Cells, Human Umbilical Vein Endothelial Cells (PMID 38605572)
- [[aluminum chlorhydrate results in increased abundance of Aluminum] co-treated with [Estradiol co-treated with Tretinoin]] affects reactive oxygen species metabolic process, in Neurons, Cell Line, Tumor (PMID 31945389)
- [[[aluminum chlorhydrate results in increased abundance of Aluminum] co-treated with [Estradiol co-treated with Tretinoin]] affects reactive oxygen species metabolic process] which results in increased abundance of Reactive Oxygen Species, in Neurons, Cell Line, Tumor (PMID 31945389)
- [[aluminum chlorhydrate results in increased abundance of Aluminum] which co-treated with Tretinoin] affects reactive oxygen species metabolic process, in Neurons, Cell Line, Tumor (PMID 31945389)
- [[[aluminum chlorhydrate results in increased abundance of Aluminum] which co-treated with Tretinoin] affects reactive oxygen species metabolic process] which results in increased abundance of Reactive Oxygen Species, in Neurons, Cell Line, Tumor (PMID 31945389)
- [[aluminum chlorhydrate results in increased abundance of Aluminum] co-treated with [Estradiol co-treated with Tretinoin]] affects regulation of mitochondrial membrane potential, in Neurons, Cell Line, Tumor (PMID 31945389)
- [[aluminum chlorhydrate results in increased abundance of Aluminum] which co-treated with Tretinoin] affects regulation of mitochondrial membrane potential, in Neurons, Cell Line, Tumor (PMID 31945389)
- [Aluminum affects regulation of unsaturated fatty acid biosynthetic process] which affects the abundance of Fatty Acids, Unsaturated, in Plasma (PMID 32204592)
- [[Aluminum Chloride results in increased abundance of Aluminum] which results in increased secretion of VEGFA protein] which results in increased tube formation, in HT29 Cells (PMID 32437896)
